One subsystem of iCBG21FR (BioModels MODEL2102050001), a genome-scale metabolic model of Corynebacterium glutamicum ATCC 13032: 8 reactions and 8 genes.

- L-Cysteine => L-Alanine + Sulfur in the cytosol. Cysteine desulfurase, encoded by lcl_NC_006958_1_prot_WP_011014220_1_1196.
- ATP + 1-deoxy-D-xylulose 5-phosphate + L-Cysteine + L-Tyrosine => 4-Methyl-5-(2-phosphoethyl)-thiazole + 4-Hydroxy-benzyl alcohol + AMP + L-Alanine + H2O + CO2 + H+ + Diphosphate in the cytosol. Thiazole phosphate synthesis, encoded by lcl_NC_006958_1_prot_WP_003857586_1_1936 or lcl_NC_006958_1_prot_WP_003857587_1_1937 or lcl_NC_006958_1_prot_WP_003861894_1_1935 or (lcl_NC_006958_1_prot_WP_003857948_1_2411 and lcl_NC_006958_1_prot_WP_011014241_1_1228).
- [2Fe-1S] desulfurated iron-sulfur cluster + IscU scaffold protein + IscS with bound sulfur => IscU with bound [2Fe-2S] cluster + 4 H+ + IscS sulfur acceptor protein in the cytosol. ISC [2Fe-2S] regeneration, encoded by lcl_NC_006958_1_prot_WP_011014094_1_1034 or lcl_NC_006958_1_prot_WP_011014220_1_1196.
- L-Cysteine + IscS sulfur acceptor protein => L-Alanine + IscS with bound sulfur in the cytosol. ISC Cysteine desulfuration, encoded by lcl_NC_006958_1_prot_WP_011014094_1_1034 or lcl_NC_006958_1_prot_WP_011014220_1_1196.
- IscU with bound [2Fe-2S] cluster + 2 Fe2+ + 2 IscS with bound sulfur + Flavin adenine dinucleotide reduced => 2 IscS sulfur acceptor protein + IscU with two bound [2Fe-2S] clusters + 6 H+ + Flavin adenine dinucleotide oxidized in the cytosol. ISC [2Fe-2S] Synthesis II, encoded by lcl_NC_006958_1_prot_WP_011014094_1_1034 or lcl_NC_006958_1_prot_WP_011014220_1_1196.
- IscU with two bound [2Fe-2S] clusters + 2 H+ + Flavin adenine dinucleotide reduced => Flavin adenine dinucleotide oxidized + IscU with bound [4Fe-4S] cluster in the cytosol. ISC [4Fe-4S] Reduction, encoded by lcl_NC_006958_1_prot_WP_011014094_1_1034 or lcl_NC_006958_1_prot_WP_011014220_1_1196.
- 4 H+ + IscU with bound [4Fe-4S] cluster => [4Fe-4S] iron-sulfur cluster + IscU scaffold protein in the cytosol. ISC [4Fe-4S] Transfer, encoded by lcl_NC_006958_1_prot_WP_003856623_1_2089 or lcl_NC_006958_1_prot_WP_011014094_1_1034 or lcl_NC_006958_1_prot_WP_011014220_1_1196.
- IscU with bound [2Fe-2S] cluster + 4 H+ => [2Fe-2S] iron-sulfur cluster + IscU scaffold protein in the cytosol. ISC [2Fe-2S] Transfer, encoded by lcl_NC_006958_1_prot_WP_003856623_1_2089 or lcl_NC_006958_1_prot_WP_011014094_1_1034 or lcl_NC_006958_1_prot_WP_011014220_1_1196.

Subsystem: G cgb04122